Reaction: Isovaleryl phosphate + CoA = 3-methylbutanoyl-CoA + phosphate
Not balanced or not checked.
Compounds:
- Isovaleryl phosphate (MNXM1093259; biggM:iv_p)
- CoA (MNXM727276; chebi:57287), C21H32N7O16P3S, charge -4, SMILES CC(C)(COP(=O)([O-])OP(=O)([O-])OC[C@H]1O[C@@H](N2C=NC3=C2N=CN=C3N)[C@H](O)[C@@H]1OP(=O)([O-])[O-])[C@@H](O)C(=O)NCCC(=O)NCCS
- 3-methylbutanoyl-CoA (MNXM1363975; chebi:57345), C26H40N7O17P3S, charge -4, SMILES CC(C)CC(=O)SCCNC(=O)CCNC(=O)[C@H](O)C(C)(C)COP(=O)([O-])OP(=O)([O-])OC[C@H]1O[C@@H](N2C=NC3=C2N=CN=C3N)[C@H](O)[C@@H]1OP(=O)([O-])[O-]
- phosphate (MNXM9; chebi:43474), HO4P, charge -2, SMILES [H]OP(=O)([O-])[O-]

The same reaction in each source database:
- BiGG: Coenzyme A + Isovaleryl phosphate = Phosphate + Isovaleryl-CoA

Names: Isovaleryl coa phosphotransacetylation

Source identifiers: BiGG PTALEU
MetaNetX MNXR162398
